EC 2.7.13.2: protein-histidine tele-kinase (BRENDA)

Protein:
- Rattus norvegicus [Fujikati 1981]

Substrates and products:
- ATP + histone H4 -> ADP + phosphohistone H4 (product: a histidine residue is phosphorylated at tau-position, yielding 3-phosphohistidine); Rattus norvegicus [Fujikati 1981]

Localisation:
- nucleus; Rattus norvegicus [Fujikati 1981]

Source tissue:
- carcinosarcoma cell (Walker rat 256 cell); Rattus norvegicus [Fujikati 1981]

References:
[Fujikati 1981] Fujikati, J.M.; Fung, G.; Oh, E.Y.; Smith, R.A. Characterization of chemical and enzymatic acid-labile phosphorylation of histone H4 using phosphorus-31 nuclear magnetic resonance (1981), Biochemistry, 20, 3658-3664.